A biosynthetic gene cluster
Organism: Streptomyces venezuelae ATCC 10712 (NCBI taxon 953739)
Biosynthetic class: other
Locus: FR845719.1, positions 4521431-4531575. Evidence linking the locus to the compound: Knock-out studies
Annotation: completeness unknown, quality questionable.

Genes, in cluster order
- SVEN_4179 (CCA57465.1): Arginine decarboxylase. EC 4.1.1.19
- SVEN_4180 (CCA57466.1): hypothetical protein. predicted role: biosynthetic, additional; domain order AMP-binding
- SVEN_4181 (CCA57467.1): hypothetical protein. predicted role: transport
- SVEN_4182 (CCA57468.1): TetR-family transcriptional regulator. predicted role: regulatory
- SVEN_4183 (CCA57469.1): A-factor biosynthesis protein AfsA. predicted role: biosynthetic; domains AfsA
- SVEN_4184 (CCA57470.1): LysR family transcriptional regulator YnfL. predicted role: regulatory
- SVEN_4185 (CCA57471.1): HAD-superfamily subfamily IB, PSPase
- SVEN_4186 (CCA57472.1): hypothetical protein
- SVEN_4187 (CCA57473.1): TetR-family transcriptional regulator. predicted role: regulatory
- SVEN_4188 (CCA57474.1): hypothetical protein. predicted role: biosynthetic, additional; domains Acyl-CoA_dh_1

References: doi:10.1039/c3sc52536h

This cluster makes gaburedin A, gaburedin B, gaburedin C, gaburedin D and 2 more (MIBiG BGC0002578).

Compounds
- gaburedin A: SMILES O=C(O)CCCNC(=O)N[C@@H](CC1=CC=CC=C1)C(=O)O; database ids npatlas:NPA028617
- gaburedin B: SMILES CC(C)C[C@H](NC(=O)NCCCC(=O)O)C(=O)O; database ids npatlas:NPA028618
- gaburedin C: SMILES CC[C@H](C)[C@H](NC(=O)NCCCC(=O)O)C(=O)O; database ids npatlas:NPA028619
- gaburedin D: SMILES CC(C)[C@H](NC(=O)NCCCC(=O)O)C(O)O; database ids npatlas:NPA028620
- gaburedin E: SMILES CC(=O)N(C(=O)NCCCC(=O)O)[C@@H](CS)C(=O)O; database ids npatlas:NPA028621
- gaburedin F: SMILES CSCC[C@H](NC(=O)NCCCC(=O)O)C(=O)O; database ids npatlas:NPA028622